Pathway figure: SLC7A11 Inhibitors Represent a Promising Therapeutic Target by Facilitating the Induction of Ferroptosis in Breast Cancer
Paper: SLC7A11 Inhibitors Represent a Promising Therapeutic Target by Facilitating the Induction of Ferroptosis in Breast Cancer. Rojin Azizi, et al. Int J Mol Cell Med. 2025;14(1). PMC11927159, F1
Candidate Homo sapiens genes, from OCR of the figure and alias matching: GPX4, SDC1, BAX, APAF1

Caption: The SCL7A11 and GPX4 pathways of ferroptosis and apoptosis
